Reaction: 2 H(+) (MNXM1) + 2 Reduced-ferredoxins (MNXM681091) + a 1-[(9Z)-octadecenoyl]-2-acyl-glycerolipid (MNXM728804) + O2 (MNXM735438) = 2 Oxidized-ferredoxins (MNXM588581) + a 1-[(9Z,12Z)-octadecdienoyl]-2-acyl-glycerolipid (MNXM729057) + 2 H2O (WATER)
Mass and charge balanced.

The same reaction in each source database:
- ModelSEED: O2 + 2 H+ + 2 Reduced-ferredoxins + 1-oleoyl-2-acyl-glycerolipids = 2 H2O + 2 Oxidized-ferredoxins + 1-Linoleoyl-2-acyl-glycerolipids

Names: sn-1 oleoyl-lipid 12-desaturase
EC numbers: 1.14.19.45 (sn-1 oleoyl-lipid 12-desaturase)
Source identifiers: ModelSEED rxn46139
MetaNetX MNXR186708
